A KEGG ortholog group

Pathways
- Mycolic acid biosynthesis (map00074)

Name of this ortholog: mycolic acid methyltransferase MmaA1
KEGG ortholog K26594
Symbol: mmaA1
EC: 2.1.1.-

Genes in model organisms
- Mycobacterium tuberculosis H37Rv: mmaA1
